Pathway: polypeptide chain elongation
Organism: Caenorhabditis briggsae

Class: Protein biosynthesis

Member: Elongation factor G, mitochondrial, gene gfm-1, UniProt A8WTI8, EC 3.6.5.-
  GTP + H2O => GDP + phosphate + H(+) [RHEA:19669]
  Location: Mitochondrion
  Evidence for the pathway: by sequence model
Member: Elongation factor Ts, mitochondrial, gene tsfm-1, UniProt A8Y3X9
  Location: Mitochondrion matrix
  Function: Associates with the EF-Tu.GDP complex and induces the exchange of GDP to GTP. It remains bound to the aminoacyl-tRNA.EF-Tu.GTP complex up to the GTP hydrolysis stage on the ribosome. Participates in mitochondrial translation.
  Evidence for the pathway: by similarity
